References for The Mistic (Mistic) Family (TC 9.A.66)
=====================================================

Dvir, H., M.E. Lundberg, S.K. Maji, R. Riek, and S. Choe. (2009). Mistic: cellular localization, solution behavior, polymerization, and fibril formation. Protein. Sci. 18: 1564-1570.
Lundberg, M.E., E.C. Becker, and S. Choe. (2013). MstX and a putative potassium channel facilitate biofilm formation in Bacillus subtilis. PLoS One 8: e60993.
Marino, J., N. Bordag, S. Keller, and O. Zerbe. (2015). Mistic''s membrane association and its assistance in overexpression of a human GPCR are independent processes. Protein. Sci. 24: 38-48.
Roosild, T.P., J. Greenwald, M. Vega, S. Castronovo, R. Riek, and S. Choe. (2005). NMR structure of Mistic, a membrane-integrating protein for membrane protein expression. Science 307: 1317-1321.
Roosild, T.P., M. Vega, S. Castronovo, and S. Choe. (2006). Characterization of the family of Mistic homologues. BMC Struct Biol 6: 10.